Pathway: tetrahydrofolate interconversion
Organism: Streptococcus pneumoniae (strain P1031)

Class: One-carbon metabolism

Member: Formate--tetrahydrofolate ligase, gene fhs (SPP_1267), UniProt C1CKW9, EC 6.3.4.3
  (6S)-5,6,7,8-tetrahydrofolate + formate + ATP = (6R)-10-formyltetrahydrofolate + ADP + phosphate [RHEA:20221]
  Evidence for the pathway: by sequence model
Member: Serine hydroxymethyltransferase, gene glyA (SPP_1030), UniProt C1CKA2, EC 2.1.2.1
  (6R)-5,10-methylene-5,6,7,8-tetrahydrofolate + glycine + H2O = (6S)-5,6,7,8-tetrahydrofolate + L-serine [RHEA:15481]
  Cofactors: pyridoxal 5'-phosphate
  Location: Cytoplasm
  Evidence for the pathway: by sequence model
